Sco-GEM: factor 430 biosynthesis
Organism: Streptomyces coelicolor A3(2)
1 reaction and 1 gene.
The model file names no subsystems; reactions are grouped by the subsystem or pathway that their identifiers have in BiGG, VMH, KEGG or MetaCyc, so a group may be only a fragment of its pathway.

- 2 ATP + 2 L-Glutamine + 2 H2O + Ni-sirohydrochlorin -> 2 ADP + 2 L-Glutamate + 2 H+ + Ni-sirohydrochlorina,c-diamide + 2 Phosphate in the cytoplasm. Ni-sirohydrochlorin a,c-diamide synthase, encoded by cobB [SCO1852]. MetaNetX MNXR122122.